Organism: Sulfurisphaera tokodaii (strain DSM 16993 / JCM 10545 / NBRC 100140 / 7) (Sulfolobus tokodaii)

Sub-pathway: riboflavin from 2-hydroxy-3-oxobutyl phosphate and 5-amino-6-(D-ribitylamino)uracil
Step 1 of 2: 6,7-dimethyl-8-ribityllumazine synthase, gene ribH (STK_03940), UniProt Q975M5, EC 2.5.1.78
  (2S)-2-hydroxy-3-oxobutyl phosphate + 5-amino-6-(D-ribitylamino)uracil = 6,7-dimethyl-8-(1-D-ribityl)lumazine + phosphate + 2 H2O + H(+) [RHEA:26152]
  Evidence for the pathway: by sequence model

Pathway: riboflavin biosynthesis (cofactor biosynthesis) in Sulfurisphaera tokodaii (strain DSM 16993 / JCM 10545 / NBRC 100140 / 7) (Sulfolobus tokodaii).
